Rho GTPase-activating protein 10
KEGG ortholog K13736
Symbol: ARHGAP10

## Pathways
Bacterial invasion of epithelial cells (map05100)

## Functional classification
KEGG Orthology (KO) > Brite Hierarchies > Protein families: genetic information processing > Membrane trafficking
Membrane trafficking > Others > Rho GTPase associated proteins > Rho GTPase-activating proteins

## Genes in model organisms
Homo sapiens (human): ARHGAP10
Mus musculus (house mouse): Arhgap10
Rattus norvegicus (rat): Arhgap10
Danio rerio (zebrafish): arhgap10

## Cross-references
GO: 0005096

## References
Shibata H et al. PKNbeta interacts with the SH3 domains of Graf and a novel Graf related protein, Graf2, which are GTPase activating proteins for Rho family. J Biochem 130:23-31 (2001) doi:10.1093/oxfordjournals.jbchem.a002958
